ACSBG1, acyl-CoA synthetase bubblegum family member 1 (Homo sapiens)

Lipid-related gene in the LIPID MAPS Proteome Database (LMP012354). Gene ID 23205. UniProt Q96GR2.

Synonyms: BG; BG1; BGM; LPD; GR-LACS;
Map Location: 15q23-q24
EC Number: 6.2.1.3
Summary: The protein encoded by this gene possesses long-chain acyl-CoA synthetase activity. It is thought to play a central role in brain very long-chain fatty acids metabolism and myelinogenesis. [provided by RefSeq, Jul 2008]
Catalytic Activity: ATP + a long-chain fatty acid + CoA = AMP + diphosphate + an acyl-CoA
Function: Mediates activation of long-chain fatty acids for both synthesis of cellular lipids, and degradation via beta-oxidation. Able to activate long-chain fatty acids. Also able to activate very long-chain fatty acids; however, the relevance of such activity is unclear in vivo. Can activate diverse saturated, monosaturated and polyunsaturated fatty acids
Similarity: Belongs to the ATP-dependent AMP-binding enzyme family. Bubblegum subfamily
Subcellular Location: Cytoplasm Cytoplasmic vesicle {ECO:0000250}. Microsome Endoplasmic reticulum
Tissue Specificity: Expressed primarily in brain. Expressed at lower level in testis and adrenal gland. Present in all regions of brain except pituitary. {ECO:0000269 PubMed:10954726, ECO:0000269 PubMed:12975357}.
KEGG pathways: Adipocytokine signaling pathway; Fatty acid biosynthesis; Fatty acid degradation; Fatty acid metabolism; Metabolic pathways; PPAR signaling pathway; beta-Oxidation, acyl-CoA synthesis
BioCyc pathways: fatty acid activation; fatty acid alpha-oxidation II; fatty acid beta-oxidation I; fatty acid beta-oxidation VI (peroxisome); gamma-linolenate biosynthesis II (animals); stearate biosynthesis I (animals)
GO function: ATP binding (IEA); long-chain fatty acid-CoA ligase activity (IDA); very long-chain fatty acid-CoA ligase activity (IDA)
GO process: long-chain fatty acid metabolic process (IDA); myelination (NAS); ovarian follicle atresia (IEA); response to glucocorticoid (IEA); very long-chain fatty acid metabolic process (IDA)
GO component: cytoplasm (IDA); cytoplasmic vesicle (IEA); endoplasmic reticulum (IEA)
Domains: AMP-binding, conserved site; AMP-dependent synthetase/ligase